An enzyme

## Reaction
* 2 ferrocytochrome + 2 H+ + nitrate = 2 ferricytochrome + nitrite

## Reactions in KEGG
* Nitrate + 2 Ferrocytochrome b <=> Nitrite + H2O + 2 Ferricytochrome b (R00792)
* 2 Ferrocytochrome + Nitrate <=> 2 Ferricytochrome + Nitrite + H2O (R03071)

## Substrates
* ferrocytochrome; H+; nitrate

## Products
* ferricytochrome; nitrite

## Pathways
* Nitrogen metabolism (map00910)
* Metabolic pathways (map01100)
* Nitrogen cycle (map01310)

Name of this enzyme: nitrate reductase (cytochrome)
EC 1.9.6.1
Class: Oxidoreductases > Acting on a heme group of donors > With a nitrogenous group as acceptor
Systematic name: ferrocytochrome:nitrate oxidoreductase
Also called: respiratory nitrate reductase; benzyl viologen-nitrate reductase

## Orthologs
* nitrate reductase (cytochrome) (napA, K02567): E. coli napA

## History
* EC 1.9.6.1 created 1961

## References
* SADANA JC and MCELROY WD. Nitrate reductase from Achromobacter fischeri; purification and properties:  function of flavines and cytochrome. Arch Biochem Biophys 67:16-34 (1957) PMID:13412117
